Comparison of carbon-sulfur and carbon-amine bond in therapeutic drug: 4Beta-S-aromatic heterocyclic podophyllum derivatives display antitumor activity
Comparison of carbon-sulfur and carbon-amine bond in therapeutic drug: 4β-S-aromatic heterocyclic podophyllum derivatives display antitumor activity. Jian-Long Li, et al. Sci Rep. 2015;5:14814. PMC4595834, F7

The carbon-sulfur and carbon-amine bonds modification podophyllum compounds showed that the death receptor and the mitochondrial apoptotic pathways were activated by the carbon-sulfur bond modified aromatic heterocyclic podophyllum derivatives. Only the mitochondrial apoptotic pathway was activated by the carbon-amine bond modified aromatic heterocyclic podophyllum derivatives. Symbols: the pathways were activated by Compound 4β-S-(1, 3, 4-trizole-2)-4-deoxy-podophyllotoxin (Compound 1S) (); the pathways were activated Compound 4β-NH-(1, 3, 4-trizole-2)-4-deoxy-podophyllotoxin (Compound 1N) ().

Candidate Homo sapiens genes, from OCR of the figure and alias matching: FADD, ATM, ATR
